Data on one enzyme class from the literature (BRENDA) (part 4 of 14)
Reaction: Pectin + n H2O = n methanol + pectate

Substrates and products (continued):
- pectin + H2O -> methanol + pectate; further papers [Van Buggenhout 2008, Laratta 2008, Plaza 2008, Diano 2008, Zhi 2008, Hirsch 2008, Sampedro 2008, Karakus 2009, Gasanova 2008, Lewis 2008, Mach 2008, Hewezi 2008, Deytieux-Belleau 2008, Dedeurwaerder 2009, Ozler 2008, Ciardiello 2008, Jolie 2010, Hirsch 2011, Salamanca 2010, Savary 2010, Li 2011, Wu 2010, Ross 2011, Oikawa 2011, Hsiao 2011]
- pectin + H2O -> methanol + pectate (86% anhydrous galacturonic acid, 94% degree of methylation, containing minor amounts of galactose); Citrus sinensis [Cameron 2011]
- pectin + H2O -> methanol + pectate (a medium methylated pectin of 46% degree of methylation is used); Citrus sinensis, Aspergillus aculeatus [Videcoq 2011]
- pectin + H2O -> methanol + pectate (apple pectin); Aspergillus aculeatus, Citrus sinensis, Capsicum annuum, Daucus carota, Fragaria x ananassa, Musa acuminata, Solanum lycopersicum, Phaseolus vulgaris, Capsicum frutescens [Dirix 2005, Ingallinera 2005, Castro 2004, Ly-Nguyen 2004, Terefe 2005, Anthon 2006, Arancibia 2006]
- pectin + H2O -> methanol + pectate (citrus pectin); Carica papaya, Cichorium intybus, Psidium guajava, Actinidia chinensis, Diospyros kaki, Citrus sinensis, Solanum lycopersicum, Aspergillus aculeatus, Citrus x paradisi, Fragaria x ananassa [Lourenco 1984, Thonar 2006, Leite 2005, Ciardiello 2004, Cameron 2005, Do Amaral 2005, Duvetter 2006, Riener 2009, Carvalho 2008, Draye 2008]
- pectin + H2O -> methanol + pectate (degree of methylation of 90%); Arabidopsis thaliana [Guenin 2011]
- pectin + H2O -> methanol + pectate (gelling properties of commercial pectins after PME treatment are characterized. The final degree of esterification of the high- and low-methoxy pectins reaches 6% after the PME treatment, while deesterification of low-methoxy amidated pectin stops at 18%. Deesterification of high-methoxy pectin is tailored to be 40%, which is equivalent to the deesterification of commercial low-methoxy pectin. The pectin gel with relatively high peak molecular weight and low deesterification, which is produced from high-methoxy pectin, exhibits the greatest hardness, gumminess, chewiness, and resilience. The hardness of low-methoxy amidated pectin increases over 300% after PME deesterification); Citrus sinensis [Tran 2007]
- pectin + H2O -> methanol + pectate (highly methylated citrus pectin); Brassica napus [Solecka 2008]
- pectin + H2O -> methanol + pectate (no activity if the degree of esterification is below 31%); Solanum lycopersicum, Citrus sinensis [Lee 2003]
- pectin + H2O -> methanol + pectate (pectin B); Naganishia albida [Finzenhagen 1984]
- pectin + H2O -> methanol + pectate (the enzyme shows a sequential pattern of demethylation due to the preferential binding of methylated sugar residues upstream of the catalytic site, and demethylated residues downstream, which drives the enzyme along the pectin molecule); Dickeya chrysanthemi [Fries 2007]
- pectin + H2O -> methanol + pectate (the lower the degree of esterification, the higher the enzyme affinity to the substrate); Vigna radiata [Goldberg 2001]
- pectin + n H2O -> n methanol + pectate; Solanum betaceum [de los Santos 2020]
- pectin + n H2O -> n methanol + pectate (best substrate is Citrus pectin with 85% methyl esterification); Acetivibrio thermocellus, Acetivibrio thermocellus ATCC 27405 [Rajulapati 2017]
- pectin + n H2O -> n methanol + pectate (capillary electrophoresis of de-methylesterified pectin, substrate is apple pectin with an approximately sample-averaged 35% degree of methylesterification. Non-processive (or near-random) de-methylesterification by Ani-PME2 at pH 4.2 or by strong base at pH 11.5 is confirmed by a plethora of fragments of varying length and charge. Unmodified apple pectin is preserved upon treatment with a strong base); Aspergillus niger [Kent 2016]
- pectin + n H2O -> n methanol + pectate (enzyme Sl-PME shows 100% of relative activity for 85% DM pectin, 51.1% for 55-70% DM pectin, 22.4% for 42% DM pectin and only 6.6% for 20-34% DM pectin); Sphenophorus levis [Habrylo 2018]
- pectin + n H2O -> n methanol + pectate (substrate is Citrus pectin with 82% degree of methylesterification); Arabidopsis thaliana, Arabidopsis thaliana Col-0 [Senechal 2017]
- pectin + n H2O -> n methanol + pectate (substrate is Citrus pectin with a degree of methyl esterification (DM) of 30%, 65% and 90%, best substrate for enzyme AtPME is pectin DM 90% at pH 7.5); Arabidopsis thaliana [L'Enfant 2015]
- pectin + n H2O -> n methanol + pectate (substrate is Citrus pectin with a degree of methylesterification (DM) of 30%, 65% and 90%, best substrate for enzyme BcPME is pectin DM 90% at pH 6.0); Botrytis cinerea, Botrytis cinerea B05.10 [L'Enfant 2015]
- pectin + n H2O -> n methanol + pectate (substrate is Citrus pectin with a degree of methylesterification (DM) of 30%, 65% and 90%, best substrate for enzyme CsPME is pectin DM 90% at pH 7.5); Citrus sinensis [L'Enfant 2015]
- pectin + n H2O -> n methanol + pectate (substrate is apple pectin); Prunus armeniaca [Uenal 2015]
- pectin + n H2O -> n methanol + pectate (substrates are citrus pectin with 77% methyl-esterified (DE77) and citrus pectin with 85% methyl-esterified (DE85)); Aspergillus niger, Aspergillus niger ZJ5 [Zhang 2018]
- sisal fibre + H2O -> ?; Penicillium oxalicum, Penicillium oxalicum SX6 [Tu 2014]

Metals and ions:
- PMEU1 is a salt-dependent isozyme; Solanum lycopersicum [Phan 2007]
- no metal ions required for activity; Solanum lycopersicum [Kant 2012]
- no or poor effect by 5 mM of Ba2+, Li+, K+, and Cs+; Acetivibrio thermocellus [Rajulapati 2017]
- not affected by Na+; Aspergillus niger [Jiang 2013]
- the enzyme does not require salt for activity; Arabidopsis thaliana [Dedeurwaerder 2009]
- (NH4)2SO4 (activates); Coniella diplodiella, Athelia rolfsii [Versteeg 1979]
- aluminium (a toxic metal in soils that inhibits plant root elongation, can be modulated by PME activity, overexpression of PME activity leads to increases in aluminium content in the plant, which correlates to reductions in the degree of pectin methylesterification, overview); Arabidopsis thaliana, Oryza sativa, Populus trichocarpa, Daucus carota [Pelloux 2007]
- Ca2+; Phytophthora infestans [Versteeg 1979]
- Ca2+ (313.2% activity at 1 mM); Penicillium oxalicum [Tu 2014]
- Ca2+ (40% activation at 5 mM); Acetivibrio thermocellus [Rajulapati 2017]
- Ca2+ (60 mM Ca2+ increases activity at elevated pressure up to 300 MPa, but decreases enzyme activity at atmospheric pressure and 45-60°C); Solanum lycopersicum [Van Den Broeck 2000]
- Ca2+ (Ca2+ slightly stimulates activity at 5 mM); Citrus sinensis [Videcoq 2011]
- Ca2+ (Ca2+ strongly stimulates activity at 5 mM); Aspergillus aculeatus [Videcoq 2011]
- Ca2+ (CaCl2, activates); Acrocylindrium sp. [Kimura 1973]
- Ca2+ (CaCl2, isoenzyme PE I is stimulated to a higher degree than isoenzyme PE II); Phytophthora infestans [Foerster 1985]
- Ca2+ (CaCl2, stimulates, optimal concentration is 0.1 M); Phytophthora infestans [Foerster 1988]
- Ca2+ (activates); Medicago sativa, Solanum lycopersicum, Citrus sinensis, Acrocylindrium sp., Coniella diplodiella, Athelia rolfsii, Glycine max, Phaseolus vulgaris [Versteeg 1979, Nari 1991, Anthon 2006]
- Ca2+ (activating); Phaseolus vulgaris [Anthon 2006]
- Ca2+ (optimal concentration: 0.05 M); Malus sp. [Versteeg 1979]
- Ca2+ (specific activity is higher in the presence than in the absence of 5 mM Ca2+); Citrus sinensis, Aspergillus aculeatus [Videcoq 2011]
- Ca2+ (stimulates, optimal concentration is 0.01 M); Phytophthora infestans [Foerster 1985]
- Ca2+ (the highest PME activity occurrs at 20 mM of Ca2+, further increase in concentration results in the decline of the enzyme activity); Aspergillus pseudoglaucus [Arotupin 2008]
- CaCl2 (activates with increasing temperature to a maximal value); Citrus x paradisi [Corredig 2000]
- Co2+ (351.2% activity at 1 mM); Penicillium oxalicum [Tu 2014]
- Co2+ (activates at 5 mM); Acetivibrio thermocellus [Rajulapati 2017]
- Cr3+ (216.5% activity at 1 mM); Penicillium oxalicum [Tu 2014]
- Cs+ (activates slightly at 5 mM); Acetivibrio thermocellus [Rajulapati 2017]
- Cu2+ (104.5% activity at 1 mM); Penicillium oxalicum [Tu 2014]
- EDTA (229% activity at 1 mM); Penicillium oxalicum [Tu 2014]
- Fe3+ (107.1% activity at 1 mM); Penicillium oxalicum [Tu 2014]
- K+ (126.1% activity at 1 mM); Penicillium oxalicum [Tu 2014]
- K+ (KCl, activates); Acrocylindrium sp. [Kimura 1973]
- K+ (activates); Carica papaya [Kotnala 2018]
- K+ (stimulates); Carica papaya [Lim 1993]
- K+ (the activity of the enzyme increases with increase in the concentration of K+, further increase in concentration results in the decline of the enzyme activity); Aspergillus pseudoglaucus [Arotupin 2008]
- Li+; Acrocylindrium sp. [Versteeg 1979]
- Li+ (118.2% activity at 1 mM); Penicillium oxalicum [Tu 2014]
- Li+ (Li2SO4, activates); Coniella diplodiella, Athelia rolfsii [Versteeg 1979]
- Li+ (LiCl, activates); Acrocylindrium sp. [Kimura 1973]
- Li+ (activates); Carica papaya [Kotnala 2018]
- Mg2+ (379.5% activity at 1 mM); Penicillium oxalicum [Tu 2014]
- Mg2+ (40% activation at 5 mM); Acetivibrio thermocellus [Rajulapati 2017]
- Mg2+ (activates); Acrocylindrium sp., Carica papaya [Kimura 1973, Lim 1993]
- Mg2+ (highest activity at 15 mM Mg2+, further increase in concentration results in the decline of the enzyme activity); Aspergillus pseudoglaucus [Arotupin 2008]
- Mg2+ (stimulates); Aspergillus oryzae, Glycine max [Lim 1983, Nari 1991]
- Mn2+ (369.9% activity at 1 mM); Penicillium oxalicum [Tu 2014]
- Mn2+ (activates at 5 mM); Acetivibrio thermocellus [Rajulapati 2017]
- Na+ (137.2% activity at 1 mM); Penicillium oxalicum [Tu 2014]
- Na+ (pme31 mutants are more sensitive to Na+ toxicity than the wild-type); Arabidopsis thaliana [Yan 2018]
- Na+ (the activity of the enzyme increases with increase in the concentration of Na+, further increase in concentration results in the decline of the enzyme activity); Aspergillus pseudoglaucus [Arotupin 2008]
- NaCl; Phytophthora infestans [Versteeg 1979]
- NaCl (0.13 M NaCl required for optimum activity); Capsicum annuum [Castro 2004]
- NaCl (activates); Medicago sativa, Solanum lycopersicum, Citrus sinensis, Carica papaya, Acrocylindrium sp., Musa acuminata, Coniella diplodiella, Athelia rolfsii, Glycine max [Versteeg 1979, Kimura 1973, Lim 1993, Nari 1991]
- NaCl (activates slightly at 5 mM); Acetivibrio thermocellus [Rajulapati 2017]
- NaCl (activates, PME is salt-dependent, best at 0.25 M); Carica papaya [Kotnala 2018]
- NaCl (activates, optimal concentration 0.1-0.15 mM); Trichoderma reesei [Markovic 1985b]
- NaCl (activating at 100 mM at pH under 7.0); Diospyros kaki [Ciardiello 2004]
- NaCl (activating at 100 mM, especially at pH under 7.0); Actinidia chinensis [Ciardiello 2004]
- NaCl (apricot PME activity is dependent on NaCl. With NaCl concentration increasing in the assay mixture, the PME activity increases gradually and reaches the maximum level at 0.15 M); Prunus armeniaca [Uenal 2015]
- NaCl (dependent on NaCl, 0.2 M); Carica papaya [Lourenco 1984]
- NaCl (enzyme is not affected by NaCl from 0.1 M to 0.5 M concentrations); Aspergillus oryzae [Lim 1983]
- NaCl (highest activity at 0.15 M); Psidium guajava [Leite 2005]
- NaCl (highest activity in the presence of 1 M NaCl. No enzyme activity (assayed at pH 7.0) is detected in salt-free water washes of pulp (measured at pH 3.8)); Citrus sinensis [Savary 2013]
- NaCl (isoenzyme PE I is stimulated to a higher degree than the enzyme PE II); Phytophthora infestans [Foerster 1985]
- NaCl (maximum activity at 2 M); Capsicum annuum [Mejia-Cordova 2005]
- NaCl (optimal concentration: 0.18 M); Musa acuminata [Versteeg 1979]
- NaCl (optimal concentration: 0.2 M); Daucus carota, Malus sp. [Versteeg 1979]
- NaCl (optimal concentration: 0.3-0.5 M); Solanum lycopersicum, Citrus sinensis [Lee 2003]
- NaCl (optimum activity in the presence of 0.3 M NaCl); Datura inoxia, Datura stramonium, Datura metel [Dixit 2013]
- NaCl (required, at 0.8 M. Without added NaCl, protein activity is highly reduced. At pH 7.0 and above in the presence of 100 mM NaCl, Ani-PME2 is nearly inactive); Aspergillus niger [Kent 2016]
- NaCl (stimulates, optimal concentration is 0.1 M); Phytophthora infestans [Foerster 1988, Foerster 1985]
- NH4Cl (activates); Medicago sativa [Versteeg 1979]
- Ni2+ (331.8% activity at 1 mM); Penicillium oxalicum [Tu 2014]
- Pb2+ (139.2% activity at 1 mM); Penicillium oxalicum [Tu 2014]
- SDS (105.9% activity at 1 mM); Penicillium oxalicum [Tu 2014]
- SrCl2 (activates); Acrocylindrium sp. [Kimura 1973]
- SrCl2 (activates with increasing temperature to a maximal value); Citrus x paradisi [Corredig 2000]
- Zn2+ (324.4% activity at 1 mM); Penicillium oxalicum [Tu 2014]
- Zn2+ (highest activity at 15 mM Zn2+, further increase in concentration results in the decline of the enzyme activity); Aspergillus pseudoglaucus [Arotupin 2008]
- ZnSO4 (activates); Coniella diplodiella [Versteeg 1979]

Activators (+):
- PME activity increases with fruit maturation; Psidium guajava [Carvalho 2008]
- PME3 activity is increased in cellulose binding protein-overexpressing plants; Arabidopsis thaliana [Mach 2008]
- an increase in ethylene accumulation and pH contribute to the activation of the enzyme PME; Psidium guajava [Garcia-Betanzos 2017]
- effects of hormones and stresses on isozyme expression, overview; Arabidopsis thaliana [Pelloux 2007]
- low-temperature blanching of vegetables activates PME, which demethylates cell wall pectins and improves tissue firmness; Phaseolus vulgaris, Solanum lycopersicum [Anthon 2006]
- overexpression of cellulose binding protein from Heterodera schachtii increases PME3 activity and leads to increased susceptibility to Heterodera schachtii potentially targeting this enzyme to aid cyst nematode parasitism; Arabidopsis thaliana [Hewezi 2008]
- plant acclimation in the cold (2°C) is associated with the increases in leaf tensile stiffness, cell wall and pectin contents, pectin methylesterase activity and the low-methylated pectin content; Brassica napus [Solecka 2008]
- the pectinmethylesterase catalyzes pectin de-esterification accelerates by increasing pressure up to 200 MPa in presence of tomato polygalacturonase, higher pressures diminished the tomato pectinmethylesterase activity becoming even lower as compared to atmospheric pressure; Solanum lycopersicum [Verlent 2007]
- transcriptional activation of light-inducible psbO is accompanied by elevated transcription of the PME gene; Nicotiana tabacum, Nicotiana benthamiana [Gasanova 2008]
- ascorbic acid; Prunus armeniaca [Ozler 2008]
- CaCl2; Prunus armeniaca [Ozler 2008]
- KCl; Prunus armeniaca [Ozler 2008]
- KCl (highest activity at 0.05-0.10 M); Citrus sinensis [Do Amaral 2005]
- Na2SO4 (highest activity at 0.02-0.05 M); Citrus sinensis [Do Amaral 2005]
- NaCl (40-80 mM required for maximal activity); Solanum tuberosum, Solanum phureja [Ross 2011]
- NaCl (a 10% increase of activity is observed at 0.1 M NaCl in all the three isoforms, then the activity decreases almost linearly with salt concentration increase for the PME I, while PME II and PME III show little increase of activity when salt concentration reaches 0.35 M); Citrus bergamia [Laratta 2008]
- NaCl (activity is highest in the presence of 0.3 M NaCl in 50 mM borate-acetate, pH 8.3); Psidium guajava [Carvalho 2008]
- NaCl (highest activity at 0.15 M); Citrus sinensis [Do Amaral 2005]
- NaCl (highest activity at 50 mM NaCl); Citrus sinensis [Cameron 2005]
- NH4Cl (highest activity at 0.05 M); Citrus sinensis [Do Amaral 2005]
- spermidine (activates with increasing temperature to a maximal value at 45°C); Citrus x paradisi [Corredig 2000]

Enzyme: EC 3.1.1.11: pectinesterase.

References:
[Foerster 1988] Foerster, H. Pectinesterases from Phytophthora infestans (1988), Methods Enzymol., 161, 355-361.
[Markovic 1985b] Markovic, O.; Slezarik, A.; Labudova, I. Purification and characterization of pectinesterase and polygalacturonase from Trichoderma reesei (1985), FEMS Microbiol. Lett., 27, 267-271.
[Foerster 1985] Foerster, H.; Rasched, I. Purification and characterization of extracellular pectinesterases from Phytophtora infestans (1985), Plant Physiol., 77, 109-112.
[Finzenhagen 1984] Finzenhagen, U.; Emeis, C.C. Pectinesterase from yeast Cryptococcus albidus (1984), Eur. Congr. Biotechnol., 3, 397-401.
[Lourenco 1984] Lourenco, E.J.; Catutani, A.T. Purification and properties of pectinesterase from papaya (1984), J. Sci. Food Agric., 35, 1120-1127.
[Lim 1983] Lim, J.Y.; Fujio, Y.; Ueda, S. Purification and characterization of pectinesterase and pectin lyase from Aspergillus oryzae A-3 (1983), J. Appl. Biochem., 5, 91-98.
[Versteeg 1979] Versteeg, C. Pectinesterases from the orange fruit - their purification, general characteristics and juice cloud destabilizating properties (1979), Agric. Res. Rep. (Versl. Landbouwkd. Onderz.), 892, 1-109.
[Kimura 1973] Kimura, H.; Uchino, F.; Mizushima, S. Purification and properties of pectinesterase from Acrocylindrium (1973), Agric. Biol. Chem., 37, 1209-1210.
[Lim 1993] Lim, Y.M.; Chung, M.C.M. Isolation and characterization of pectin methylesterase from papaya (1993), Arch. Biochem. Biophys., 307, 15-20.
[Nari 1991] Nari, J.; Noat, G.; Ricard, J. Pectin methylesterase, metal ions and plant cell-wall extension. Hydrolysis of pectin by plant cell-wall methylesterase (1991), Biochem. J., 279, 343-350.
[Corredig 2000] Corredig, M.; Wicker, L. Role of cations in the catalysis of thermostable pectinmethylesterase extracted from Marsh grapefruit pulp (2000), J. Agric. Food Chem., 48, 3238-3244.
[Van Den Broeck 2000] Van Den Broeck, I.; Ludikhuyze, L.R.; Van Loey, A.M.; Hendrickx, M.E. Effect of temperature and/or pressure on tomato pectinesterase activity (2000), J. Agric. Food Chem., 48, 551-558.
[Lee 2003] Lee, C.W.; Wu, M.C.; Lee, B.H.; Jiang, C.M.; Chang, H.M. Changes in molecular weight of transacylated pectin catalyzed by tomato and citrus pectinesterases as determined by gel permeation chromatography (2003), J. Agric. Food Chem., 51, 5455-5461.
[Goldberg 2001] Goldberg, R.; Pierron, M.; Bordenave, M.; Breton, C.; Morvan, C.; Herve du Penhoat, C. Control of mung bean pectinmethylesterase isoform activities: influence of pH and carboxyl group distribution along the pectic chains (2001), J. Biol. Chem., 276, 8841-8847.
[Thonar 2006] Thonar, C.; Liners, F.; Van Cutsem, P. Polymorphism and modulation of cell wall esterase enzyme activities in the chicory root during the growing season (2006), J. Exp. Bot., 57, 81-89.
[Dirix 2005] Dirix, C.; Duvetter, T.; Loey, A.V.; Hendrickx, M.; Heremans, K. The in situ observation of the temperature and pressure stability of recombinant Aspergillus aculeatus pectin methylesterase with Fourier transform IR spectroscopy reveals an unusual pressure stability of beta-helices (2005), Biochem. J., 392, 565-571.
[Ingallinera 2005] Ingallinera, B.; Barbagallo, R.N.; Spagna, G.; Palmeri, R.; Todaro, A. Effects of thermal treatments on pectinesterase activity determined in blood oranges juices (2005), Enzyme Microb. Technol., 36, 258-263.
[Leite 2005] Leite, K.M.d.S.C.; Tadiotti, A.C.; Baldochi, D.; Oliveira, O.M.M.F. Partial purification, heat stability and kinetic characterization of the pectinmethylesterase from Brazilian guava, Paluma cultivars (2005), Food Chem., 94, 565-572.
[Mejia-Cordova 2005] Mejia-Cordova, S.M.; Montanez, J.C.; Aguilar, C.N.; de la Luz Reyes-Vega, M.; de la Garza, H.; Hours, R.A.; Contreras-Esquivel, J.C. Extraction of pectinesterase from Jalapeno chili pepper (Capsicum annuum) and its thermal stability (2005), Food Sci. Biotechnol., 14, 185-189.
[Castro 2004] Castro, S.M.; Van Loey, A.; Saraiva, J.A.; Smout, C.; Hendrickx, M. Activity and process stability of purified green pepper (Capsicum annuum) pectin methylesterase (2004), J. Agric. Food Chem., 52, 5724-5729.
[Ciardiello 2004] Ciardiello, M.A.; Tamburrini, M.; Tuppo, L.; Carratore, V.; Giovane, A.; Mattei, B.; Camardella, L. Pectin methylesterase from kiwi and kaki fruits: Purification, characterization, and role of pH in the enzyme regulation and interaction with the kiwi proteinaceous inhibitor (2004), J. Agric. Food Chem., 52, 7700-7703.
[Ly-Nguyen 2004] Ly-Nguyen, B.; Van Loey, A.M.; Smout, C.; Verlent, I.; Duvetter, T.; Hendrickx, M.E. Effect of intrinsic and extrinsic factors on the interaction of plant pectin methylesterase and its proteinaceous inhibitor from kiwi fruit (2004), J. Agric. Food Chem., 52, 8144-8150.
[Cameron 2005] Cameron, R.G.; Savary, B.J.; Hotchkiss, A.T.; Fishman, M.L. Isolation, characterization, and pectin-modifying properties of a thermally tolerant pectin methylesterase from Citrus sinensis var. Valencia (2005), J. Agric. Food Chem., 53, 2255-2260.
[Terefe 2005] Terefe, N.S.; Delele, M.A.; Van Loey, A.; Hendrickx, M. Effects of cryostabilizers, low temperature, and freezing on the kinetics of the pectin methylesterase-catalyzed de-esterification of pectin (2005), J. Agric. Food Chem., 53, 2282-2288.
[Anthon 2006] Anthon, G.E.; Barrett, D.M. Characterization of the temperature activation of pectin methylesterase in green beans and tomatoes (2006), J. Agric. Food Chem., 54, 204-211.
[Do Amaral 2005] Do Amaral, S.H.; De Assis, S.A.; Oliveira, O.M.M.D.F. Partial purification and characterization of pectin methylesterase from orange (Citrus sinensis) CV. Pera-Rio (2005), J. Food Biochem., 29, 367-380.
[Arancibia 2006] Arancibia, R.A.; Motsenbocker, C.E. Pectin methylesterase activity in vivo differs from activity in vitro and enhances polygalacturonase-mediated pectin degradation in tabasco pepper (2006), J. Plant Physiol., 163, 488-496.
[Fries 2007] Fries, M.; Ihrig, J.; Brocklehurst, K.; Shevchik, V.E.; Pickersgill, R.W. Molecular basis of the activity of the phytopathogen pectin methylesterase (2007), EMBO J., 26, 3879-3887.
[Verlent 2007] Verlent, I.; Hendrickx, M.; Verbeyst, L.; Van Loey, A. Effect of temperature and pressure on the combined action of purified tomato pectinmethylesterase and polygalacturonase in presence of pectin (2007), Enzyme Microb. Technol., 40, 1141-1146.
[Duvetter 2006] Duvetter, T.; Fraeye, I.; Sila, D.N.; Verlent, I.; Smout, C.; Hendrickx, M.; Van Loey, A. Mode of de-esterification of alkaline and acidic pectin methyl esterases at different pH conditions (2006), J. Agric. Food Chem., 54, 7825-7831.
[Phan 2007] Phan, T.D.; Bo, W.; West, G.; Lycett, G.W.; Tucker, G.A. Silencing of the major salt-dependent isoform of pectinesterase in tomato alters fruit softening (2007), Plant Physiol., 144, 1960-1967.
[Pelloux 2007] Pelloux, J.; Rusterucci, C.; Mellerowicz, E.J. New insights into pectin methylesterase structure and function (2007), Trends Plant Sci., 12, 267-277.
[Arotupin 2008] Arotupin, D.J.; Akinyosoye, F.A.; Onifade, A.K. Purification and characterization of pectin methylesterase from Aspergillus repens isolated from cultivated soil (2008), Afr. J. Biotechnol., 7, 1991-1998.
[Solecka 2008] Solecka, D.; Zebrowski, J.; Kacperska, A. Are pectins involved in cold acclimation and de-acclimation of winter oil-seed rape plants? (2008), Ann. Bot., 101, 521-530.
[Van Buggenhout 2008] Van Buggenhout, S.; Grauwet, T.; Van Loey, A.; Hendrickx, M. Use of pectinmethylesterase and calcium in osmotic dehydration and osmodehydrofreezing of strawberries (2008), Eur. Food Res. Technol., 226, 1145-1154.
[Riener 2009] Riener, J.; Noci, F.; Cronin, D.A.; Morgan, D.J.; Lyng, J.G. Combined effect of temperature and pulsed electric fields on pectin methyl esterase inactivation in red grapefruit juice (Citrus paradisi) (2009), Eur. Food Res. Technol., 228, 373-379.
[Laratta 2008] Laratta, B.; De Masi, L.; Minasi, P.; Giovane, A. Pectin methylesterase in Citrus bergamia R.: purification, biochemical characterization and sequence of the exon related to the enzyme active site (2008), Food Chem., 110, 829-837.
[Plaza 2008] Plaza, L.; Duvetter, T.; Van der Plancken, I.; Meersman, F.; Van Loey, A.; Hendrickx, M. Influence of environmental conditions on thermal stability of recombinant Aspergillus aculeatus pectinmethylesterase (2008), Food Chem., 111, 912-920.
[Carvalho 2008] Carvalho, A.B.; de Assis, S.A.; Leite, K.M.; Bach, E.E.; Oliveira, O.M. Pectin methylesterase activity and ascorbic acid content from guava fruit, cv. Predilecta, in different phases of development (2008), Int. J. Food Sci. Nutr., 60, 255-265.
[Diano 2008] Diano, N.; Grimaldi, T.; Bianco, M.; Rossi, S.; Gabrovska, K.; Yordanova, G.; Godjevargova, T.; Grano, V.; Nicolucci, C.; Mita, L.; Bencivenga, U.; Canciglia, P.; Mita, D.G. Apple juice clarification by immobilized pectolytic enzymes in packed or fluidized bed reactors (2008), J. Agric. Food Chem., 56, 11471-11477.
[Zhi 2008] Zhi, X.; Zhang, Y.; Hu, X.; Wu, J.; Liao, X. Inactivation of apple pectin methylesterase induced by dense phase carbon dioxide (2008), J. Agric. Food Chem., 56, 5394-5400.
[Hirsch 2008] Hirsch, A.R.; Foerch, K.; Neidhart, S.; Wolf, G.; Carle, R. Effects of thermal treatments and storage on pectin methylesterase and peroxidase activity in freshly squeezed orange juice (2008), J. Agric. Food Chem., 56, 5691-5699.
[Sampedro 2008] Sampedro, F.; Rodrigo, D.; Hendrickx, M. Inactivation kinetics of pectin methyl esterase under combined thermal-high pressure treatment in an orange juice-milk beverage (2008), J. Food Eng., 86, 133-139.
[Karakus 2009] Karakus, E.; Pekyardimci, S. Immobilization of apricot pectinesterase (Prunus armeniaca L.) on porous glass beads and its characterization (2009), J. Mol. Catal. B, 56, 13-19.
[Draye 2008] Draye, M.; Van Cutsem, P. Pectin methylesterases induce an abrupt increase of acidic pectin during strawberry fruit ripening (2008), J. Plant Physiol., 165, 1152-1160.
[Gasanova 2008] Gasanova, T.V.; Skurat, E.V.; Frolova, O.Y.; Semashko, M.A.; Dorokhov, Y.L. Pectin methylesterase as a factor of plant transcriptome stability (2008), Mol. Biol., 42, 421-429.
[Lewis 2008] Lewis, K.C.; Selzer, T.; Shahar, C.; Udi, Y.; Tworowski, D.; Sagi, I. Inhibition of pectin methyl esterase activity by green tea catechins (2008), Phytochemistry, 69, 2586-2592.
[Mach 2008] Mach, J. Will remodel to suit: cellulose binding protein secreted by a parasitic nematode interacts with Arabidopsis pectin methylesterase (2008), Plant Cell, 20, 2927.
[Hewezi 2008] Hewezi, T.; Howe, P.; Maier, T.R.; Hussey, R.S.; Mitchum, M.G.; Davis, E.L.; Baum, T.J. Cellulose binding protein from the parasitic nematode Heterodera schachtii interacts with Arabidopsis pectin methylesterase: cooperative cell wall modification during parasitism (2008), Plant Cell, 20, 3080-3093.
[Deytieux-Belleau 2008] Deytieux-Belleau, C.; Vallet, A.; Doneche, B.; Geny, L. Pectin methylesterase and polygalacturonase in the developing grape skin (2008), Plant Physiol. Biochem., 46, 638-646.
[Dedeurwaerder 2009] Dedeurwaerder, S.; Menu-Bouaouiche, L.; Mareck, A.; Lerouge, P.; Guerineau, F. Activity of an atypical Arabidopsis thaliana pectin methylesterase (2009), Planta, 229, 311-321.
[Ozler 2008] Ozler, A.; Karakus, E.; Pekyardimci, S. Purification and biochemical characteristics of pectinesterase from Malatya apricot (Prunus armeniaca L.) (2008), Prep. Biochem. Biotechnol., 38, 358-375.
[Ciardiello 2008] Ciardiello, M.A.; DAvino, R.; Amoresano, A.; Tuppo, L.; Carpentieri, A.; Carratore, V.; Tamburrini, M.; Giovane, A.; Pucci, P.; Camardella, L. The peculiar structural features of kiwi fruit pectin methylesterase: amino acid sequence, oligosaccharides structure, and modeling of the interaction with its natural proteinaceous inhibitor (2008), Proteins Struct. Funct. Bioinform., 71, 195-206.
[Tran 2007] Tran, U.C.; Clarke, C.F. Endogenous synthesis of coenzyme Q in eukaryotes (2007), Mitochondrion, 7, 62-71.
[Videcoq 2011] Videcoq, P.; Garnier, C.; Robert, P.; Bonnin, E. Influence of calcium on pectin methylesterase behaviour in the presence of medium methylated pectins (2011), Carbohydr. Polym., 86, 1657-1664.
[Jolie 2010] Jolie, R.P.; Duvetter, T.; Van Loey, A.M.; Hendrickx, M.E. Pectin methylesterase and its proteinaceous inhibitor: a review (2010), Carbohydr. Res., 345, 2583-2595.
[Hirsch 2011] Hirsch, A.; Alexandra, K.; Carle, R.; Neidhart, S. Impact of minimal heat-processing on pectin methylesterase and peroxidase activity in freshly squeezed Citrus juices (2011), Eur. Food Res. Technol., 232, 71-81.
[Salamanca 2010] Salamanca, G.; Rodriguez, R.; Quiralte, J.; Moreno, C.; Pascual, C.Y.; Barber, D.; Villalba, M. Pectin methylesterases of pollen tissue, a major allergen in olive tree (2010), FEBS J., 277, 2729-2739.
[Savary 2010] Savary, B.; Vasu, P.; Nunez, A.; Cameron, R. Identification of thermolabile pectin methylesterases from sweet orange fruit by peptide mass fingerprinting (2010), J. Agric. Food Chem., 58, 12462-12468.
[Cameron 2011] Cameron, R.G.; Luzio, G.A.; Vasu, P.; Savary, B.J.; Williams, M.A. Enzymatic modification of a model homogalacturonan with the thermally tolerant pectin methylesterase from Citrus: 1. Nanostructural characterization, enzyme mode of action, and effect of pH (2011), J. Agric. Food Chem., 59, 2717-2724.
[Li 2011] Li, P.; Feng, B.; Wang, H.; Tooley, P.W.; Zhang, X. Isolation of nine Phytophthora capsici pectin methylesterase genes which are differentially expressed in various plant species (2011), J. Basic Microbiol., 51, 61-70.
[Wu 2010] Wu, H.C.; Hsu, S.F.; Luo, D.L.; Chen, S.J.; Huang, W.D.; Lur, H.S.; Jinn, T.L. Recovery of heat shock-triggered released apoplastic Ca2+ accompanied by pectin methylesterase activity is required for thermotolerance in soybean seedlings (2010), J. Exp. Bot., 61, 2843-2852.
[Ross 2011] Ross, H.A.; Wright, K.M.; McDougall, G.J.; Roberts, A.G.; Chapman, S.N.; Morris, W.L.; Hancock, R.D.; Stewart, D.; Tucker, G.A.; James, E.K.; Taylor, M.A. Potato tuber pectin structure is influenced by pectin methyl esterase activity and impacts on cooked potato texture (2011), J. Exp. Bot., 62, 371-381.
[Oikawa 2011] Oikawa, P.Y.; Giebel, B.M.; da Silveira Lobo OReilly Sternberg, L.; Li, L.; Timko, M.P.; Swart, P.K.; Riemer, D.D.; Mak, J.E.; Lerdau, M.T. Leaf and root pectin methylesterase activity and 13C/12C stable isotopic ratio measurements of methanol emissions give insight into methanol production in Lycopersicon esculentum (2011), New Phytol., 191, 1031-1040.
[Guenin 2011] Guenin, S.; Mareck, A.; Rayon, C.; Lamour, R.; Assoumou Ndong, Y.; Domon, J.M.; Senechal, F.; Fournet, F.; Jamet, E.; Canut, H.; Percoco, G.; Mouille, G.; Rolland, A.; Rusterucci, C.; Guerineau, F.; Van Wuytswinkel, O.; Gillet, F.; Driouich, A.; Lerouge, P.; Gutierrez, L.; Pelloux, J. Identification of pectin methylesterase 3 as a basic pectin methylesterase isoform involved in adventitious rooting in Arabidopsis thaliana (2011), New Phytol., 192, 114-126.
[Hsiao 2011] Hsiao, Y.M.; Liu, Y.F.; Huang, Y.L.; Lee, P.Y. Transcriptional analysis of pmeA gene encoding a pectin methylesterase in Xanthomonas campestris pv. campestris (2011), Res. Microbiol., 162, 270-278.
[Tu 2014] Tu, T.; Bai, Y.; Luo, H.; Ma, R.; Wang, Y.; Shi, P.; Yang, P.; Meng, K.; Yao, B. A novel bifunctional pectinase from Penicillium oxalicum SX6 with separate pectin methylesterase and polygalacturonase catalytic domains (2014), Appl. Microbiol. Biotechnol., 98, 5019-5028.
[Savary 2013] Savary, B.J.; Vasu, P.; Cameron, R.G.; McCollum, T.G.; Nunez, A. Structural characterization of the thermally tolerant pectin methylesterase purified from Citrus sinensis fruit and its gene sequence (2013), J. Agric. Food Chem., 61, 12711-12719.
[Jiang 2013] Jiang, X.; Chen, P.; Yin, M.; Yang, Q. Constitutive expression, purification and characterisation of pectin methylesterase from Aspergillus niger in Pichia pastoris for potential application in the fruit juice industry (2013), J. Sci. Food Agric., 93, 375-381.
[Dixit 2013] Dixit, S.; Upadhyay, S.K.; Singh, H.; Pandey, B.; Chandrashekar, K.; Verma, P.C. Pectin methylesterase of Datura species, purification, and characterization from Datura stramonium and its application (2013), Plant Signal. Behav., 8, e25681.
[Kant 2012] Kant, S.; Gupta, R. Purification of pectin methylesterase from Lycopersicon esculentum and its application (2012), Protein Pept. Lett., 19, 1205-1211.
[Yan 2018] Yan, J.; He, H.; Fang, L.; Zhang, A. Pectin methylesterase31 positively regulates salt stress tolerance in Arabidopsis (2018), Biochem. Biophys. Res. Commun., 496, 497-501 .
[Garcia-Betanzos 2017] Garcia-Betanzos, C.I.; Hernandez-Sanchez, H.; Bernal-Couoh, T.F.; Quintanar-Guerrero, D.; Zambrano-Zaragoza, M.L. Physicochemical, total phenols and pectin methylesterase changes on quality maintenance on guava fruit (Psidium guajava L.) coated with candeuba wax solid lipid nanoparticles-xanthan gum (2017), Food Res. Int., 101, 218-227 .
[Habrylo 2018] Habrylo, O.; Evangelista, D.E.; Castilho, P.V.; Pelloux, J.; Henrique-Silva, F. The pectinases from Sphenophorus levis Potential for biotechnological applications (2018), Int. J. Biol. Macromol., 112, 499-508 .
[L'Enfant 2015] L'Enfant, M.; Domon, J.M.; Rayon, C.; Desnos, T.; Ralet, M.C.; Bonnin, E.; Pelloux, J.; Pau-Roblot, C. Substrate specificity of plant and fungi pectin methylesterases identification of novel inhibitors of PMEs (2015), Int. J. Biol. Macromol., 81, 681-691 .
[Kent 2016] Kent, L.M.; Loo, T.S.; Melton, L.D.; Mercadante, D.; Williams, M.A.; Jameson, G.B. Structure and properties of a non-processive, salt-requiring, and acidophilic pectin methylesterase from Aspergillus niger provide insights into the key determinants of processivity control (2016), J. Biol. Chem., 291, 1289-1306 .
[Senechal 2017] Senechal, F.; Habrylo, O.; Hocq, L.; Domon, J.M.; Marcelo, P.; Lefebvre, V.; Pelloux, J.; Mercadante, D. Structural and dynamical characterization of the pH-dependence of the pectin methylesterase-pectin methylesterase inhibitor complex (2017), J. Biol. Chem., 292, 21538-21547 .
[Zhang 2018] Zhang, Z.; Dong, J.; Zhang, D.; Wang, J.; Qin, X.; Liu, B.; Xu, X.; Zhang, W.; Zhang, Y. Expression and characterization of a pectin methylesterase from Aspergillus niger ZJ5 and its application in fruit processing (2018), J. Biosci. Bioeng., 126, 690-696 .
[Kotnala 2018] Kotnala, B.; N, S.M.; Vasu, P. Purification and characterization of a salt-dependent pectin methylesterase from Carica papaya fruit mesocarp-exocarp tissue (2018), J. Food Sci., 83, 2062-2070 .
[Uenal 2015] Uenal, M.U.e.; Sener, A. Extraction and characterization of pectin methylesterase from Alyanak apricot (Prunus armeniaca L) (2015), J. Food Sci. Technol., 52, 1194-1199 .
[Rajulapati 2017] Rajulapati, V.; Goyal, A. Molecular cloning, expression and characterization of pectin methylesterase (CtPME) from Clostridium thermocellum (2017), Mol. Biotechnol., 59, 128-140 .
[de los Santos 2020] de los Santos, M.; Jacobi, S.; Miñarro, M.; Balsalobre, J.; Guillén, A.; Gorbe, M. Kinetic characterization, thermal and pH inactivation study of peroxidase and pectin methylesterase from tomato (Solanum betaceum) (2020), Food Sci. Technol., 40, 273-279 .